MNXR167357: reaction in the MetaNetX namespace

Reaction: 1'-[1-acyl-2-(9Z,12Z)-octadecadienoyl-sn-glycero-3-phospho],3'-[1-acyl,2-hydroxy-sn-glycero-3-phospho]-glycerol + CoA = 1',3'-bis-[1-acyl-sn-glycero-3-phospho]-glycerol + (9Z,12Z)-octadecadienoyl-CoA
Mass and charge balanced.

The same reaction in each source database:
- Rhea 37687: 1',3'-bis-[1-acyl-sn-glycero-3-phospho]-glycerol + (9Z,12Z)-octadecadienoyl-CoA = 1'-[1-acyl-2-(9Z,12Z)-octadecadienoyl-sn-glycero-3-phospho],3'-[1-acyl,2-hydroxy-sn-glycero-3-phospho]-glycerol + CoA
